p-cymene methyl-monooxygenase
Rhea reaction RHEA:51604

Enzyme classification: EC 1.14.15.25, p-cymene methyl-monooxygenase
Equation: p-cymene + 2 reduced [2Fe-2S]-[ferredoxin] + O2 + 2 H(+) = 4-isopropylbenzyl alcohol + 2 oxidized [2Fe-2S]-[ferredoxin] + H2O
Left side:
- p-cymene: CHEBI:28768; formula C10H14, charge 0; SMILES Cc1ccc(C(C)C)cc1
- O2 [dioxygen]: CHEBI:15379; formula O2, charge 0; SMILES O=O
- 2 x reduced [2Fe-2S]-[ferredoxin]: GENERIC:10001; reactive part [2Fe-2S](1+) (CHEBI:33738)
- 2 x H(+) [hydron]: CHEBI:15378; formula H, charge 1; SMILES [H+]
Right side:
- 4-isopropylbenzyl alcohol: CHEBI:27628; formula C10H14O, charge 0; SMILES CC(C)c1ccc(CO)cc1
- H2O [water]: CHEBI:15377; formula H2O, charge 0; SMILES O
- 2 x oxidized [2Fe-2S]-[ferredoxin]: GENERIC:10000; reactive part [2Fe-2S](2+) (CHEBI:33737)
Reaction SMILES (left to right): CC1=CC=C(C(C)C)C=C1.S1[Fe]S[Fe+]1.S1[Fe]S[Fe+]1.O=O.[H+].[H+]>>CC(C)C1=CC=C(CO)C=C1.S1[Fe+]S[Fe+]1.S1[Fe+]S[Fe+]1.[H]O[H]
Status: approved, chemically balanced.
Gene Ontology function: GO:0018694 p-cymene methyl hydroxylase activity
Cross-references: MetaCyc RXN-661; KEGG R05266

Literature: PMID:11341314, PMID:9144566, PMID:9150211, PMID:21035544
